EC 5.4.99.34: germanicol synthase

Class: Isomerases (EC 5.-.-.-) > Intramolecular transferases (EC 5.4.-.-) > Transferring other groups (EC 5.4.99.-)
Reaction catalysed:
- (S)-2,3-epoxysqualene = germanicol
Rhea reactions: (S)-2,3-epoxysqualene = germanicol (RHEA:31003)
Comments:
- The enzyme produces germanicol, beta-amyrin and lupeol in the ratio 63:33:4.
Pathways recorded on its proteins:
- Terpene metabolism (1)

Swiss-Prot proteins (2 in 2 organisms):
- Arabidopsis thaliana (Mouse-ear cress): LUP1 (Q9C5M3)
- Rhizophora stylosa (Bakau) (Red mangrove): M1 (A8C980)
